Kinetic measurements of one enzymatic reaction
Saccharomyces cerevisiae: glutathione transferase (EC 2.5.1.18), GRX2 (P17695). Source: Role of yeast glutaredoxins as glutathione S-transferases (PMID 12684511).
  - forward direction; rate law Michaelis-Menten; pH 6.5; concentration(Reduced glutathione) 0.001 M, kcat/Km(1,2-Dichloro-4-nitrobenzene) 4200 M^-1 s^-1, concentration(unknown compound) 2.5e-08 M, Km(1,2-Dichloro-4-nitrobenzene) 0.00027 M, kcat 1.1 s^-1
Saccharomyces cerevisiae: glutathione transferase (EC 2.5.1.18), GRX1 (P25373). Source: Role of yeast glutaredoxins as glutathione S-transferases (PMID 12684511).
  - forward direction; rate law Michaelis-Menten; pH 6.5; concentration(Reduced glutathione) 0.001 M, Km(1,2-Dichloro-4-nitrobenzene) 0.0013 M, kcat 0.22 s^-1, concentration(unknown compound) 2.5e-08 M, kcat/Km(1,2-Dichloro-4-nitrobenzene) 170 M^-1 s^-1

Reaction: Reduced glutathione + 1,2-Dichloro-4-nitrobenzene <-> HCl + S-(2-Chloro-4-nitrophenyl)glutathione (SABIO-RK)